A compound

Properties
- Formula: C19H23NO3
- Exact mass: 313.1678
- Mol weight: 313.3908

Name of this compound: 6-Ethylmorphine
KEGG compound C11780

Cross-references
- PubChem: 13944
- ChEBI: 2184
- NIKKAJI: J66.328J
